Possible Homo sapiens genes, matched automatically to the figure's text: EFTUD2, CALR, HSF1, FXR1, ALDH3A1, SSB, MPO, ADCYAP1, CEBPD, CASP4, GLUL, BAX, RB1, TIMM23B, OSCAR, OPA1, KNG1, SMPD2, GART, TOMM40, PRKCA, APP, GLB1, CEBPE, LSS, PRTN3, CTSC, SNX2, SNX33, HNF1A, ANGPT1, RELA, DNM2, APOA1, STAT3, SRC, APOL6, PDGFRA, F2RL1, MUC1, FGA, PIAS3, FGB, MAOA, DPP4, LGALS4, FGG, BLVRA, HNRNPAB, SPDEF, LAMP1, SREBF2, CYFIP1, IPO5, KRT8, LDLR, LGALS1, DIABLO, PPL, MBL2, GHRL, TNFSF10, PLAA, CLU, FASN, IFNG, KANK2, ACHE, CRP, SOAT1, NUPR1, CD209, CORO1A, IL13, ITGAM, NR1H3, RANP6, APOA2, POSTN, APOC3, GPLD1

Caption: The key signaling pathways involved in the early recurrence/metastasis (R/M≤6months) and late recurrence/metastasis (R/M6-12months) of H-HCC. (A) The alternations of the ERK1/2 signaling pathway in the R/M≤6months group, including 6 up-regulated proteins (red labeling) and 7 down-regulated (green labeling) proteins. (B) The alternations of the TNF signaling pathway in the R/M≤6months group, including 4 up-regulated proteins (red labeling) and 9 down-regulated proteins (green labeling). (C) The alternations of the TNF signaling pathway in the R/M6-12months group, including 7 up-regulated proteins (red labeling) and 5 down-regulated proteins (green labeling). (D) the alternations of the NFκB signaling pathway in the R/M6-12months group, including 9 up-regulated proteins (red labeling) and 2 down-regulated (green labeling) proteins.
Paper: Quantitative proteomics analysis of early recurrence/metastasis of huge hepatocellular carcinoma following radical resection. Xinhui Huang, et al. Proteome Sci. 2014;12:22-22. PMC4023177, F3
Pathway figure: Key signaling pathways involved in the early recurrence/metastasis (R/M≤6months) and late recurrence/metastasis (R/M6-12months) of H-HCC
